Tuberoinfundibular peptide of 39 residues
KEGG compound C16053
Also called: TIP39

Properties:
  Sequence: Ser Leu Ala Leu Ala Asp Asp Ala Ala Phe Arg Glu Arg Ala Arg Leu Leu Ala Ala Leu Glu Arg Arg His Trp Leu Asn Ser Tyr Met His Lys Leu Leu Val Leu Asp Ala Pro
  Type: Peptide
  Organism: Homo sapiens

Classification:
  Bioactive peptides > Calcium-regulating peptides > Others

Cross-references:
  PubChem: 47205363
  ChEBI: 80275
  NIKKAJI: J2.796.962C
